L-arginine biosynthesis in Brucella abortus (strain 2308)

Class: Amino-acid biosynthesis

Sub-pathway: N(2)-acetyl-L-ornithine from L-glutamate
Step 2 of 4: Acetylglutamate kinase, gene argB (BAB2_0988), UniProt Q2YJR0, EC 2.7.2.8
  N-acetyl-L-glutamate + ATP = N-acetyl-L-glutamyl 5-phosphate + ADP [RHEA:14629]
  Location: Cytoplasm
  Function: Catalyzes the ATP-dependent phosphorylation of N-acetyl-L-glutamate.
  Evidence for the pathway: by sequence model
Step 3 of 4: N-acetyl-gamma-glutamyl-phosphate reductase, gene argC (BAB1_0808), UniProt Q2YNE1, EC 1.2.1.38
  N-acetyl-L-glutamate 5-semialdehyde + phosphate + NADP(+) = N-acetyl-L-glutamyl 5-phosphate + NADPH + H(+) [RHEA:21588]
  Location: Cytoplasm
  Function: Catalyzes the NADPH-dependent reduction of N-acetyl-5-glutamyl phosphate to yield N-acetyl-L-glutamate 5-semialdehyde.
  Evidence for the pathway: by sequence model

Sub-pathway: carbamoyl phosphate from bicarbonate
Step 1 of 1: Carbamoyl phosphate synthase small chain, gene carA (BAB1_1502), UniProt Q2YM22, EC 6.3.5.5
  hydrogencarbonate + L-glutamine + 2 ATP + H2O = carbamoyl phosphate + L-glutamate + 2 ADP + phosphate + 2 H(+) [RHEA:18633]
  L-glutamine + H2O = L-glutamate + NH4(+) [RHEA:15889]
  Function: Small subunit of the glutamine-dependent carbamoyl phosphate synthetase (CPSase). CPSase catalyzes the formation of carbamoyl phosphate from the ammonia moiety of glutamine, carbonate, and phosphate donated by ATP, constituting the first step of 2 biosynthetic pathways, one leading to arginine and/or urea and the other to pyrimidine nucleotides. The small subunit (glutamine amidotransferase) binds and cleaves glutamine to supply the large subunit with the substrate ammonia.
  Evidence for the pathway: by sequence model

Sub-pathway: L-arginine from L-ornithine and carbamoyl phosphate
Step 2 of 3: Argininosuccinate synthase, gene argG (BAB1_0071), UniProt Q2YPQ8, EC 6.3.4.5
  L-citrulline + L-aspartate + ATP = 2-(N(omega)-L-arginino)succinate + AMP + diphosphate + H(+) [RHEA:10932]
  Location: Cytoplasm
  Evidence for the pathway: by sequence model
Step 3 of 3: Argininosuccinate lyase, gene argH (BAB1_1982), UniProt Q2YR87, EC 4.3.2.1
  2-(N(omega)-L-arginino)succinate = fumarate + L-arginine [RHEA:24020]
  Location: Cytoplasm
  Evidence for the pathway: by sequence model
